A KEGG ortholog group

Functional classification
- KEGG Orthology (KO) > Not Included in Pathway or Brite > Unclassified: genetic information processing > Viral proteins

This ortholog is Phikmvvirus GNAT family N-acetyltransferase.
KEGG ortholog K27574
